INTS3 (Homo sapiens): relations recorded in Comparative Toxicogenomics Database
Pathway Commons computed the links between genes from records about chemicals. Many just mean that two genes share a chemical or a treatment in the cited papers.

INTS3 has its expression controlled by INS [PMID 28628672].
INTS3 has its state changed by OGA.
INTS3 is affected by 3-isobutyl-1-methyl-7H-xanthine [PMID 28628672]; Delta(9)-tetrahydrocannabinol [PMID 29691375]; FR900359 [PMID 37730182]; Resveratrol [PMID 23557933]; Selenium [PMID 19244175]; Zinc deficiency [PMID 22171008]; acrylamide [PMID 32763439]; aflatoxin B1 [PMID 27153756, 30157460]; benzo[a]pyrene [PMID 27901495]; bisphenol F [PMID 28628672]; caffeine [PMID 35688186]; cobalt dichloride [PMID 19320972, 19376846]; cyclosporin A [PMID 25562108]; dexamethasone [PMID 28628672]; dicrotophos [PMID 28302478]; doxorubicin [PMID 29803840]; enzyme inhibitor [PMID 23301498]; indometacin [PMID 28628672]; ivermectin [PMID 32959892]; leflunomide [PMID 28988120]; ozone [PMID 35430440]; paracetamol [PMID 21420995]; valproic acid [PMID 29154799].